Organism: Mus musculus
Source: miRTarBase
Content: experimentally tested microRNA to target interactions; genes are those of the organism named

Weak evidence from HITS-CLIP, PMID 19536157 (1):
Rap2a

Weak evidence from HITS-CLIP, PMID 21258322 (3):
- Gprc5b (G protein-coupled receptor, family C, group 5, member B)
- Neurl1b (neuralized E3 ubiquitin protein ligase 1B)
- Tmem65 (transmembrane protein 65)

Weak evidence from HITS-CLIP, PMID 23142080 (5):
- Pknox1 (Pbx/knotted 1 homeobox)
- Maml3 (mastermind like transcriptional coactivator 3)
- Tmem132c (transmembrane protein 132C)
- Csmd1 (CUB and Sushi multiple domains 1)
- Frmd6 (FERM domain containing 6)

Weak evidence from HITS-CLIP, PMID 25083871 (6):
Casp8 Kitl 4933427D06Rik Pik3r1 Kcnj15 Cdyl2

microRNA: mmu-miR-3095-5p
